MNXR200291: reaction in the MetaNetX namespace

Reaction: salicyl salicylate glucoside (MNXM1560018) = salicortin (MNXM732549)
Not balanced or not checked.
Compounds:
- salicyl salicylate glucoside (MNXM1560018; metacycM:CPD-26331), C20H22O9, charge 0, SMILES O=C(OCC1=CC=CC=C1O[C@@H]1O[C@H](CO)[C@@H](O)[C@H](O)[C@H]1O)C1=CC=CC=C1O
- salicortin (MNXM732549; metacycM:CPD-13173), C20H24O10, charge 0, SMILES O=C1CCC=CC1(O)C(=O)OCC1=CC=CC=C1O[C@@H]1O[C@H](CO)[C@@H](O)[C@H](O)[C@H]1O

The same reaction in each source database:
- MetaCyc RXN-23789: salicyl salicylate glucoside => salicortin
